EC 1.18.1.2: ferredoxin-NADP+ reductase (BRENDA) (part 15 of 18)
Reaction: 2 reduced ferredoxin + NADP+ + H+ = 2 oxidized ferredoxin + NADPH

pH optimum:
- 10 (NADPH + methyl viologen); Paenibacillus polymyxa [Yoch 1973]
- 10 (diaphorase activity); Anabaena sp. [Martinez-Julvez 1996]
- 10.1 (NADPH-2,6-dichlorophenol-indophenol diaphorase activity); Anabaena cylindrica [Rowell 1981]
- 6; Alcanivorax borkumensis [Teimoori 2012]
- 6-8 (assay at); Pisum sativum [Alte 2010]
- 6.5; Leptospira interrogans [Catalano-Dupuy 2011]
- 6.8; Cryptosporidium parvum [Lei 2010]
- 7 (assay at); Bacillus subtilis, Spinacia oleracea [Seo 2004, Aliverti 2004, Komori 2010b, Seo 2015b]
- 7 (in a ferredoxin-dependent cytochrome c reduction assay); Arthrospira platensis, Cyanidium caldarium [Morsy 2008]
- 7 (reduced ferredoxin + NADP+); Paenibacillus polymyxa [Yoch 1973]
- 7.1 (ferredoxin dependent cytochrome c reducing activity); Arthrospira platensis [Masaki 1979]
- 7.4; Brucella ovis [Perez-Amigot 2019]
- 7.4-7.8 (ferredoxin-dependent cytochrome c reductase activity); Anabaena cylindrica [Rowell 1981]
- 7.5; Pisum sativum [Dutton 1979]
- 7.5 (assay at); Equisetum arvense, Zea mays, Sulfurisphaera tokodaii [Teshima 2003, Kimata-Ariga 2010, Yan 2014]
- 7.5 (assay at, ferric reductase activity); Mycobacterium tuberculosis [Fischer 2002]
- 7.9 (NADP+ photoreduction activity); Arthrospira platensis [Masaki 1979]
- 8 (assay at); Pisum sativum, Anabaena sp., Rhodobacter capsulatus, Synechocystis sp., Synechococcus elongatus, Chlamydomonas reinhardtii [Nogues 2004, Faro 2002, Bittel 2003, Cassan 2005, Nakajima 2002, Decottignies 2003, Peregrina 2010, Valle 2015]
- 8 (assay at, steady-state kinetics); Escherichia coli [Wan 2002]
- 8 (cytochrome c reduction); Pisum sativum [Bowsher 1993]
- 8 (diaphorase activity assay at); Synechococcus sp. [Gomez-Lojero 2003]
- 8.2; Spinacia oleracea [Gozzer 1977]
- 8.2 (assay at, diaphorase activity); Mycobacterium tuberculosis [Fischer 2002]
- 8.4 (100 mM Tris-HCl); Raphanus sativus [Morigasaki 1990]
- 8.5-9; Escherichia coli [Jarrett 2002]
- 8.7 (assay at); Triticum aestivum, Spinacia oleracea [Grzyb 2011]
- 8.9 (NADPH-NAD+ transhydrogenase); Paenibacillus polymyxa [Yoch 1973]
- 9 (diaphorase activity at 55°C); Synechococcus sp. [Koike 1980]
- 9 (diaphorase activity decreases at lower pH); Spinacia oleracea [Carrillo 1981]
- 9-9.1; Spinacia oleracea [Zanetti 1981]
- 9.4 (at 25°C, diaphorase activity is largely independent of pH, slight optimum at pH 9.3); Synechococcus sp. [Koike 1980]
- 9.5 (diaphorase activity); Arthrospira platensis [Masaki 1979]
- 9.7 (in a 2,6-dichlorophenolindophenol reduction assay); Arthrospira platensis, Cyanidium caldarium [Morsy 2008]
- 9.7 (in a quinone-dependent cytochrome c reduction assay); Arthrospira platensis, Cyanidium caldarium [Morsy 2008]

pH range:
- 6.5-10 (ferredoxin-dependent activity at pH 6.5 is 70 micromol/min/mg, at pH 7 is 95 micromol/min/mg and at pH 10 is 30 micromol/min/mg); Arthrospira platensis [Morsy 2008]
- 6.5-9.5 (ferredoxin-dependent activity at pH 6.5 is 110 micromol/min/mg, at pH 7 is 140 micromol/min/mg and at pH 9.5is 25 micromol/min/mg); Cyanidium caldarium [Morsy 2008]
- 6.8-8.2 (assay range); Cryptosporidium parvum [Lei 2010]
- 7.5-10 (quinone-dependent activity at pH 7.5 is 60 micromol/min/mg, at pH 9.7 is 280 micromol/min/mg and at pH 10 is 260 micromol/min/mg); Arthrospira platensis [Morsy 2008]
- 7.5-10 (quinone-dependent activity at pH 7.5 is 60 micromol/min/mg, at pH 9.7 is 400 micromol/min/mg and at pH 10 is 325 micromol/min/mg); Cyanidium caldarium [Morsy 2008]

Temperature optimum:
- enzyme thermal inactivation is irreversible; Spinacia oleracea [Aliverti 2004]
- temperature dependence, overview; Synechococcus elongatus [Nakajima 2002]
- 13 °C (assay at); Pisum sativum, Anabaena sp. [Nogues 2004]
- 15 °C (assay at); Spinacia oleracea [Aliverti 2004]
- 24 °C (assay at); Bacillus subtilis [Seo 2004]
- 25 °C (assay at); Escherichia coli, Mycobacterium tuberculosis, Anabaena sp., Equisetum arvense, Zea mays, Cryptosporidium parvum, Bacillus subtilis, Brucella ovis [Wan 2002, Fischer 2002, Faro 2002, Teshima 2003, Kimata-Ariga 2010, Peregrina 2010, Lei 2010, Komori 2010b, Seo 2015b, Perez-Amigot 2019]
- 30 °C (assay at); Chlamydomonas reinhardtii [Decottignies 2003]
- 37-40 °C; Escherichia coli [Jarrett 2002]
- 40 °C (in a 2,6-dichlorophenolindophenol reduction assay); Arthrospira platensis [Morsy 2008]
- 40 °C (in a ferredoxin-dependent cytochrome c reduction assay); Arthrospira platensis [Morsy 2008]
- 45 °C (in a quinone-dependent cytochrome c reduction assay); Arthrospira platensis [Morsy 2008]
- 50 °C (in a ferredoxin-dependent cytochrome c reduction assay); Cyanidium caldarium [Morsy 2008]
- 55 °C; Alcanivorax borkumensis [Teimoori 2012]
- 55 °C (in a 2,6-dichlorophenolindophenol reduction assay); Cyanidium caldarium [Morsy 2008]
- 55 °C (in a quinone-dependent cytochrome c reduction assay); Cyanidium caldarium [Morsy 2008]
- 60 °C (cytochrome c reductase and diaphorase activity); Synechococcus sp. [Koike 1980]
- 80 °C (assay at); Sulfurisphaera tokodaii [Yan 2014]

Temperature range:
- 25-43 °C; Escherichia coli [Jarrett 2002]
- 25-70 °C (activity at 52°C is 3fold higher than activity at 25°C); Synechococcus elongatus [Nakajima 2002]

pI:
- isoelectric focusing of isozymes, overview; Triticum aestivum [Moolna 2010]
- 4.8-5.5 (isoelectric focusing); Triticum aestivum [Grzyb 2008]
- 4.8-5.5 (isoelectric focusing, isozymes FNR-A and FNR-B); Triticum aestivum [Grzyb 2008]
- 5.3 (short isoform, isoelectric focusing); Synechocystis sp. PCC 6803 [Grzyb 2018]
- 5.3-5.5 (isozyme FNRII); Triticum aestivum [Mulo 2010]
- 5.5 (isozyme FNRI); Zea mays [Mulo 2010]
- 5.54 (mature FNRII); Arabidopsis thaliana [Mulo 2010]
- 5.7 (long isoform, isoelectric focusing); Synechocystis sp. PCC 6803 [Grzyb 2018]
- 5.8 (native and recombinant enzyme, isoelectric focusing); Chlamydomonas reinhardtii [Decottignies 2003]
- 5.9-6.2 (isozyme FNRI); Triticum aestivum [Mulo 2010]
- 6.19 (mature FNRI); Arabidopsis thaliana [Mulo 2010]
- 6.3 (calculated from amino acid sequence); Agarophyton chilense [Vorphal 2017]
- 6.76 (isozyme FNRI); Zea mays [Mulo 2010]

pH stability:
- 6.5-7.5 (reduced thermal inactivation rate at this pH-range); Escherichia coli [Jarrett 2002]

Thermal stability:
- evaluation of BoFPR enzyme thermal stability, kinetics, overview. The BoFPRox unfolding process of the FAD-binding and NADP+-binding domains are not fully cooperative, with the FAD domain being just slightly more stable, and the presence of NADP+ not having impact on the thermal stability of BoFPRox; Brucella ovis [Perez-Amigot 2019]
- rapid thermal inactivation of reduced enzyme; Escherichia coli [Jarrett 2002]
- 37 °C (inactivation of the enzyme due to irreversible protein unfolding and dissociation of the FADH2 cofactor, slower process with binding of ferredoxin, FAD, or flavodoxin, best by riboflavin, overview); Escherichia coli [Jarrett 2002]
- 41 °C (inactivation of the reduced enzyme); Escherichia coli [Carrillo 2003]
- 48.1 °C (melting temperature); Xanthomonas axonopodis [Tondo 2011]
- 55 °C (recombinant chimeric enzyme is slightly less stable than the wild-type parent isozymes); Spinacia oleracea [Aliverti 2004]
- 65 °C (no loss of activity at 65°C after incubation for 5 min); Synechococcus sp. [Koike 1980]
- 66 °C (inactivation of the oxidized enzyme); Escherichia coli [Carrillo 2003]
- 68.1 °C (melting temperature); Leptospira interrogans [Catalano-Dupuy 2011]
- 70 °C (5 min, completely stable); Synechococcus elongatus [Nakajima 2002]
- 76 °C (50% loss of activity after 5 min); Synechococcus sp. [Koike 1980]
- 80 °C (5 min, loss of 60% activity); Synechococcus elongatus [Nakajima 2002]
- 85 °C (5 min, inactivation); Synechococcus elongatus [Nakajima 2002]

Stability:
- binding of ferredoxin, FAD, flavodoxin, or riboflavin stabilizes the enzyme; Escherichia coli [Jarrett 2002]
- complex formation with phycocyanin via the CpcD-like domain stabilizes the enzyme; Synechococcus elongatus [Nakajima 2002]
- instability; Gallus gallus [Yoon 1980]
- interaction with Tic62 stabilizes FNR; Pisum sativum [Alte 2010]
- persistence of a native folded structure is detected in up to 6 M urea, with 38% residual activity, the high stability might be due to robust interactions between the FAD and the NADP+ domains of the protein; Leptospira interrogans [Catalano-Dupuy 2011]

Storage:
- -20°C, stable for 2 months in nitrogen or in air; Spinacia oleracea [Zanetti 1984]
- -30°C, aggregation of the 45 kDa enzyme form occurs during storage, 50% loss of activity after 1 week; Synechococcus elongatus [Nakajima 2002]
- 4°C, rapid loss of activity; Desulfobacter postgatei [Möller-Zinkhan 1988]
- 4°C, stable for 1 week at 4°C when bound to ADP-agarose column; Sus scrofa [Gnanaiah 1986]

Crystal structure:
- a multiscale modelling approach for analysis of the electron transfer process in complexes of the enzyme with both ferredoxin and flavodoxin, reactions of EC 1.19.1.1 and EC1.18.1.2, respectively. The electron transfer in FNR/ferredoxin proceedes through a bridge-mediated mechanism in a dominant protein-protein complex, where transfer of the electron is facilitated by ferredoxin loop-residues 40-49. In FNR/flavodoxin, a direct transfer between redox cofactors is observed and less complex specificity than in ferredoxin; Nostoc sp. [Saen-Oon 2015]
- analysis of the enzyme in complex with a synthetic peptide representing the first FNR-binding repeat from Pisum sativum Tic62, including the strictly conserved core motif KTEQPLSPYTAYDDLKPPSSPSPTKPS, based on the crystal structure PDB ID 1QG0, X-ray diffraction structure analysis at 1.7 A resolution, molecular replacement; Pisum sativum [Alte 2010]
- crystal structure determination and analysis at 2.5 A resolution; Capsicum annuum [Karplus 2004]
- crystal structure determination and analysis of leaf enzyme, free or complexed with ferredoxin, and root enzyme at 2.2-2.6 and 1.7 A resolution, respectively; Zea mays [Karplus 2004]
- crystallizations of oxidized enzyme, dithionite-reduced enzyme, 2',5'-ADP-complexed enzyme, enzyme mutants S96V, E312A, E312L, and E312Q, crystal structure determinations and analysis at 1.7-2.0 A resolution, overview; Spinacia oleracea [Karplus 2004]
- crystallizations of wild-type enzyme, ferredoxin-complexed enzyme, and enzyme mutants Y308S, complexed with NADP+ or NADPH, and Y308W, complexed with NADP+, crystal structure determinations and analysis at 1.7-2.5 A resolution, overview; Pisum sativum [Karplus 2004]
- crystallizations of wild-type enzyme, oxidized, or substrate-complexed, and of diverse enzyme mutants, crystal structure determination and analysis at 1.6-2.5 A resolution, overview; Trichormus variabilis [Karplus 2004]
- diffraction to 2.4 A, space group P21; Leptospira interrogans [Nascimento 2006]
- enzyme complexed with NADP+, X-ray diffraction structure determination and analysis at 2.1 A resolution; Anabaena sp. [Hermoso 2002]
- FNR in complex with NADP+, two different crystal forms, mixing of 0.001 ml of 10 mg/ml protein and 2.5 mM NADP+ with 0.001 ml of reservoir solution containing 0.1 M HEPES buffer, pH 7.5, 30% 1,2-propanediol, and 20% PEG 400 for form I, and 20% PEG 3350, 0.2 M sodium fluoride, and 5% trehalose for form II, 20°C, X-ray diffraction structure determination and analysis at 1.8-1.9 A resolution, respetively, molecular replacement; Bacillus subtilis [Komori 2010b]
- free enzyme and in complex with 2-phospho-AMP. Structures reveal a covalent dimer, which relies on the oxidation of residue C99 in two opposing subunits, and a helix-coil transition that occurs in the NADP-binding domain, triggered by 2-phospho-AMP binding. Studies in solution show that NADP+, as well as 2-phospho-AMP, promotes the formation of the disulfide-stabilized dimer. The dimer is inactive, but full activity is recovered upon disulfide reduction; Plasmodium falciparum [Milani 2007]
- hanging drop vapor diffusion method, using 20% (w/v) PEG6000, 100 mM sodium cacodylate, pH 6.5; Zea mays [Shinohara 2017]
- hanging drop vapour diffusion method, in 200 mM ammonium acetate, 100 mM sodium citrate tribasic dihydrate, and 25% (v/v) PEG-4000 (pH 5.6); Pseudomonas aeruginosa [Wang 2008]
- hanging drop vapour diffusion method, using 0.1 M MES buffer pH 5.8 containing 16% (w/v) PEG 6K and 0.1 M ammonium sulfate as precipitant; Chlorobaculum tepidum [Muraki 2008]
- homology modeling of wild-type and mutant S267R in complex with ferredoxin. Mutant shows major sterical and electrostatical effects on the FAD function as well as on residues Y266, I268 and Y497 neighbouring the mutation; Toxoplasma gondii [Thomsen-Ziegler 2004]
- homology modeling of wild-type and mutants K259A, K259D. In the wild-type, the Lys259 residue is located close to the FAD cofactor. Lys258 makes van der Waals contacts to the ribose of FAD; Pseudomonas putida [Yeom 2012]
- in complex with 2'-phospho-AMP and NADP+. In the complexes obtained, the nucleotides bind exclusively through the adenosine moiety. The adenosine moiety binds into a cavity formed by residues of conserved segments, i.e residues 128 to 130, residues 158 to 163, residues 193 to 205, and residues 233 to 240. The adenosine binding site is essentially formed by residues R158, R195 and R203, which stabilise the nucleotide; Rhodobacter capsulatus [Bortolotti 2009]
- in free form and in complex with 2'-phospho-AMP, in 22-25% PEG 4000, 0.1 M sodium cacodylate (pH 6.0), 0.2 M sodium acetate; Plasmodium falciparum [Milani 2007]
- Interactions between FNR and the putative protein partners, ferredoxin Fd and flavodoxin Fld, were modeled, using surface energy analysis, computational rigid-body docking simulations, and interface side-chain refinement. The results suggest the existence of alternative binding modes in these electron transfer proteins.; Anabaena sp. [Medina 2008]
- model of enzyme:flavodoxin complex based on crystal structures. Key participation of residues K75 and K72 in complex formation with both ferredoxin and flavodoxin; Anabaena sp. [Mayoral 2005]
- mutant; Anabaena sp. [Mayoral 2000]
- mutual exchange of the 112-123 beta-hairpin from Pisum sativum plastidic ferredoxinNAD(P)H reductase and the carboxy-terminal tryptophan of he Escherichia coli enzyme. Crystallographic structures of the chimeras show no significant changes in their overall structure, although alterations in the FAD conformations are observed; Escherichia coli, Pisum sativum [Musumeci 2011]
- purified recombinant enzyme free and in complex with NADP+, by either hanging-drop or sitting-drop vapour-diffusion method, mixing of 330 nl of 9.5 mg/ml protein in 25 mM Tris-HCl, 150 mM NaCl, pH 7.4, with 330 nl of reservoir solution containing 25% PEG 4000, 0.1 M MES, pH 6.5, and 0.2 mM MgCl2 for the free enzyme, or 2% PEG 400, 0.1 M HEPES, pH 7.5, and 2 M ammonium sulfate for the enzyme complex, followed by equilibration against 0.06 ml of reservoir solution, 18°C, X-ray diffraction structure determination and analysis at 1.40-1.69 A resolution; Brucella ovis [Perez-Amigot 2019]
- purified recombinant FNR in complex with NADP+ in two different forms, 0.001 ml of 10 mg/ml protein in 50 mM Tris-HCl pH 8.0, 200 mM NaCl, and 2.5 mM NADP+, is mixed with 0.001 ml reservoir solution, 20°C. The reservoir solutions consist of 0.1 M HEPES buffer pH 7.5, 30% 1,2-propanediol, 20% PEG 400 for form I, and of 20% PEG 3350, 0.2 M sodium fluoride and 5% trehalose for form II. X-ray diffraction structure determination and analysis at 1.8 and 1.9 A resolution, respectively, molecular replacement, modelling; Bacillus subtilis [Komori 2010a]
- purified recombinant mutant E139K, hanging drop vapour diffusion method, 0.002 ml protein solution containing 0.75 mM protein in 10 mM Tris-HCl, pH 8.0, plus 0.001 ml reservoir solution containing 5% w/v beta-octylglycoside, 18% PEG 6000, 20 mM ammonium sulfate, and 0.1 M MES/NaOH, pH 5.5, equilibration against 1 ml reservoir solution at 20°C, phase separation due to detergent, X-ray diffraction structure determination and analysis at 2.5 A resolution; Anabaena sp. [Faro 2002]
- purified recombinant mutant enzymes L263P, T155G/A160T, and T155G/A160T/L263P, hanging drop method, 0.002 ml of protein solution, containing 0.75 mM protein, 10 mM Tris-HCl, pH 8.0, plus 0.001 ml of unbuffered 5% w/v beta-octyl-glycoside solution, plus 0.002 ml reservoir solution, containing 18-20% w/v PEG 6000, 20 mM ammonium sulfate, 0.1 M MES-NaOH, pH 5.0, equilibration against 1 ml reservoir solution at 20°C, 1-7 days, phase separation caused by detergent, X-ray diffraction structure determination and analysis at 1.63-2.15; Anabaena sp. [Tejero 2003]
- purified recombinant NfnAB free or in complex with NADH, sitting drop vapour diffusion method, 17.5 mg/ml NfnAB protein in 10 mM MOPS-KOH, pH 7.0, 2 mM DTT, and 0.01 mM FAD, room temperature, for the complex soaking the crystals with 5mM NADH for 40 min, multiple wavelength anomalous dispersion X-ray diffraction structure determinatin and analysis at 2.3-2.4 A resolution, modeling; Thermotoga maritima [Demmer 2015]
- recombinant enzyme, hanging drop vapour diffusion method in presence of n-heptyl-beta-D-thioglucoside which is required for stabilization of the disordered regions of the protein, 18°C, X-ray diffraction structure determination and analysis, at 1.8 A resolution; Rhodobacter capsulatus [Perez-Dorado 2004]
- space group P21; Plasmodium falciparum [Kimata-Ariga 2007]
- using 27% PEG 3350, 50 mM Tris-HCl buffer pH 7.0, at 18°C; Leptospira interrogans [Nascimento 2007]
- vapor diffusion method, using 0.22 M magnesium sulfate, 27% (w/v) polyethylene glycol 3350, and 0.4% (v/v) ethyl acetate in the presence of 1 mM sodium dithionite; Pyrococcus furiosus [Nguyen 2017]

References:
[Masaki 1979] Masaki, R.; Wada, K.; Matsubara, H. Isolation and characterization of two ferredoxin-NADP+ reductases from Spirulina platensis (1979), J. Biochem., 86, 951-962.
[Koike 1980] Koike, H.; Katoh, S. Thermal properties of NADP:ferredoxin oxidoreductase and ferredoxin isolated from a thermophilic blue-green alga (1980), Photosynth. Res., 1, 163-170.
[Möller-Zinkhan 1988] Möller-Zinkhan, D.; Thauer, R.K. Membrane-bound NADPH dehydrogenase- and ferredoxin:NADP oxidoreductase activity involved in electron transport during acetate oxidation to CO2 in Desulfobacter postgatei (1988), Arch. Microbiol., 150, 145-154.
[Rowell 1981] Rowell, P.; Diez, J.; Apte, S.K.; Stewart, W.D.P. Molecular heterogeneity of ferredoxin:NADP+ oxidoreductase from the cyanobacterium Anabaena cylindrica (1981), Biochim. Biophys. Acta, 657, 507-516.
[Carrillo 1981] Carrillo, N.; Lucero, H.A.; Vallejos, R.H. Light modulation of chloroplast membrane-bound ferredoxin-NADP+ oxidoreductase (1981), J. Biol. Chem., 256, 1058-1059.
[Dutton 1979] Dutton, J.E.; Rogers, L.J. Multiple isoenzymes of ferredoxin-nicotinamide-adenine dinucleotide phosphate (oxidized) reductase from Pisum sativum (1979), Biochem. Soc. Trans., 7, 1262-1264.
[Gozzer 1977] Gozzer, C.; Zanetti, G.; Galliano, M.; Sacchi, G.A.; Minchiotti, L.; Curti, B. Molecular heterogeneity of ferredoxin-NADP+ reductase from spinach leaves (1977), Biochim. Biophys. Acta, 485, 278-290.
[Morigasaki 1990] Morigasaki, S.; Takata, K.; Suzuki, T.; Wada, K. Purification and characterization of a ferredoxin-NADP+ oxidoreductase-like enzyme from radish root tissues (1990), Plant Physiol., 93, 896-901.
[Gnanaiah 1986] Gnanaiah, W.; Omdahl, J.L. Isolation and characterization of pig kidney mitochondrial ferredoxin:NADP+ oxidoreductase (1986), J. Biol. Chem., 261, 12649-12654.
[Zanetti 1981] Zanetti, G. The reduction of iodonitrotetrazolium chloride by ferredoxin-NADP+ reductase: a new tool for the characterization of the spinach chloroplast flavoprotein (1981), Plant Sci. Lett., 23, 55-61.
[Yoch 1973] Yoch, D.C. Purification and characterization of ferredoxin-nicotinamide adenine dinucleotide phosphate reductase from a nitrogen-fixing bacterium (1973), J. Bacteriol., 116, 384-391.
[Zanetti 1984] Zanetti, G.; Aliverti, A.; Curti, B. A cross-linked complex eetween ferredoxin and ferredoxin-NADP+ reductase (1984), J. Biol. Chem., 259, 6153-6157.
[Yoon 1980] Yoon, P.S.; DeLuca, H.F. Purification and properties of vitamin D hydroxylases (1980), Methods Enzymol., 67, 430-440.
[Bowsher 1993] Bowsher, C.G.; Dunbar, B.; Emes, M.J. The purification and properties of ferredoxin-NADP+ oxidoreductase from roots of Pisum sativum L. (1993), Protein Expr. Purif., 4, 512-518.
[Martinez-Julvez 1996] Martinez-Julvez, M.; Hurley, J.K.; Tollin, G.; Gomez-Moreno, C.; Fillat M.F. Overexpression in E. coli of the complete petH gene product from Anabaena: purification and properties of a 49 kDa ferredoxin-NADP+ reductase (1996), Biochim. Biophys. Acta, 1297, 200-206.
[Mayoral 2000] Mayoral, T.; Medina, M.; Sanz-Aparicio, J.; Gomez-Moreno, C.; Hermoso J.A. Structural basis of the catalytic role of Glu301 in Anabaena PCC 7119 ferredoxin-NADP+ reductase revealed by x-ray crystallography (2000), Proteins, 38, 60-69.
[Perez-Dorado 2004] Perez-Dorado, I.; Bittel, C.; Cortez, N.; Hermoso, J.A. Crystallization and preliminary X-ray diffraction analysis of ferredoxin-NADP(H) reductase from Rhodobacter capsulatus (2004), Acta Crystallogr. Sect. D, 60, 2332-2335.
[Wan 2002] Wan, J.T.; Jarrett, J.T. Electron acceptor specificity of ferredoxin (flavodoxin):NADP+ oxidoreductase from Escherichia coli (2002), Arch. Biochem. Biophys., 406, 116-126.
[Seo 2004] Seo, D.; Kamino, K.; Inoue, K.; Sakurai, H. Purification and characterization of ferredoxin-NADP+ reductase encoded by Bacillus subtilis yumC (2004), Arch. Microbiol., 182, 80-89.
[Gomez-Lojero 2003] Gomez-Lojero, C.; Perez-Gomez, B.; Shen, G.; Schluchter, W.M.; Bryant, D.A. Interaction of ferredoxin:NADP+ oxidoreductase with phycobilisomes and phycobilisome substructures of the cyanobacterium Synechococcus sp. strain PCC 7002 (2003), Biochemistry, 42, 13800-13811.
[Nogues 2004] Nogues, I.; Tejero, J.; Hurley, J.K.; Paladini, D.; Frago, S.; Tollin, G.; Mayhew, S.G.; Gomez-Moreno, C.; Ceccarelli, E.A.; Carrillo, N.; Medina, M. Role of the C-terminal tyrosine of ferredoxin-nicotinamide adenine dinucleotide phosphate reductase in the electron transfer processes with its protein partners ferredoxin and flavodoxin (2004), Biochemistry, 43, 6127-6137.
[Aliverti 2004] Aliverti, A.; Pandini, V.; Zanetti, G. Domain exchange between isoforms of ferredoxin-NADP+ reductase produces a functional enzyme (2004), Biochim. Biophys. Acta, 1696, 93-101.
[Fischer 2002] Fischer, F.; Raimondi, D.; Aliverti, A.; Zanetti, G. Mycobacterium tuberculosis FprA, a novel bacterial NADPH-ferredoxin reductase (2002), Eur. J. Biochem., 269, 3005-3013.
[Faro 2002] Faro, M.; Frago, S.; Mayoral, T.; Hermoso, J.A.; Sanz-Aparicio, J.; Gomez-Moreno, C.; Medina, M. Probing the role of glutamic acid 139 of Anabaena ferredoxin-NADP+ reductase in the interaction with substrates (2002), Eur. J. Biochem., 269, 4938-4947.
[Carrillo 2003] Carrillo, N.; Ceccarelli, E.A. Open questions in ferredoxin-NADP+ reductase catalytic mechanism (2003), Eur. J. Biochem., 270, 1900-1915.
[Jarrett 2002] Jarrett, J.T.; Wan, J.T. Thermal inactivation of reduced ferredoxin (flavodoxin):NADP+ oxidoreductase from Escherichia coli (2002), FEBS Lett., 529, 237-242.
[Teshima 2003] Teshima, K.; Fujita, S.; Hirose, S.; Nishiyama, D.; Kurisu, G.; Kusunoki, M.; Kimata-Ariga, Y.; Hase, T. A ferredoxin Arg-Glu pair important for efficient electron transfer between ferredoxin and ferredoxin-NADP(+) reductase (2003), FEBS Lett., 546, 189-194.
[Bittel 2003] Bittel, C.; Tabares, L.C.; Armesto, M.; Carrillo, N.; Cortez, N. The oxidant-responsive diaphorase of Rhodobacter capsulatus is a ferredoxin (flavodoxin)-NADP(H) reductase (2003), FEBS Lett., 553, 408-412.
[Tejero 2003] Tejero, J.; Martinez-Julvez, M.; Mayoral, T.; Luquita, A.; Sanz-Aparicio, J.; Hermoso, J.A.; Hurley, J.K.; Tollin, G.; Gomez-Moreno, C.; Medina, M. Involvement of the pyrophosphate and the 2'-phosphate binding regions of ferredoxin-NADP+ reductase in coenzyme specificity (2003), J. Biol. Chem., 278, 49203-49214.
[Cassan 2005] Cassan, N.; Lagoutte, B.; Setif, P. Ferredoxin-NADP+ reductase. Kinetics of electron transfer, transient intermediates, and catalytic activities studied by flash-absorption spectroscopy with isolated photosystem I and ferredoxin (2005), J. Biol. Chem., 280, 25960-25972.
[Hermoso 2002] Hermoso, J.A.; Mayoral, T.; Faro, M.; Gomez-Moreno, C.; Sanz-Aparicio, J.; Medina, M. Mechanism of coenzyme recognition and binding revealed by crystal structure analysis of ferredoxin-NADP+ reductase complexed with NADP+ (2002), J. Mol. Biol., 319, 1133-1142.
[Karplus 2004] Karplus, P.A.; Faber, H.R. Structural aspects of plant ferredoxin: NADP(+) oxidoreductases (2004), Photosynth. Res., 81, 303-315.
[Nakajima 2002] Nakajima, M.; Sakamoto, T.; Wada, K. The complete purification and characterization of three forms of ferredoxin-NADP+ oxidoreductase from a thermophilic cyanobacterium Synechococcus elongatus (2002), Plant Cell Physiol., 43, 484-493.
[Decottignies 2003] Decottignies, P.; Flesch, V.; Gerard-Hirne, C.; Le Marechal, P. Role of positively charged residues in Chlamydomonas reinhardtii ferredoxin-NADP+-reductase (2003), Plant Physiol. Biochem., 41, 637-642.
[Nascimento 2006] Nascimento, A.S.; Ferrarezi, T.; Catalano-Dupuy, D.L.; Ceccarelli, E.A.; Polikarpov, I. Crystallization and preliminary X-ray diffraction studies of ferredoxin reductase from Leptospira interrogans (2006), Acta Crystallogr. Sect. F, 62, 662-664.
[Thomsen-Ziegler 2004] Thomsen-Ziegler, N.; Pandini, V.; Caprini, G.; aliverti, A.; Cramer, J.; Selzer, P.M.; Zanetti, G.; Seeber, F. A single in vivo-selected point mutation in the active center of Toxoplasma gondii ferredoxin-NADP+ reductase leads to an inactive enzyme with greatly enhanced affinity for ferredoxin (2004), FEBS Lett., 576, 375-380.
[Kimata-Ariga 2007] Kimata-Ariga, Y.; Kurisu, G.; Kusunoki, M.; Aoki, S.; Sato, D.; Kobayashi, T.; Kita, K.; Horii, T.; Hase, T. Cloning and characterization of ferredoxin and ferredoxin-NADP+ reductase from human malaria parasite (2007), J. Biochem., 141, 421-428.
[Milani 2007] Milani, M.; Balconi, E.; Aliverti, A.; Mastrangelo, E.; Seeber, F.; Bolognesi, M.; Zanetti, G. Ferredoxin-NADP(+) reductase from Plasmodium falciparum undergoes NADP(+)-dependent dimerization and inactivation: functional and crystallographic analysis (2007), J. Mol. Biol., 367, 501-513.
[Mayoral 2005] Mayoral, T.; Martinez-Julvez, M.; Perez-Dorado, I.; Sanz-Aparicio, J.; Gomez-Moreno, C.; Medina, M.; Hermoso, J.A. Structural analysis of interactions for complex formation between ferredoxin-NADP+ reductase and its protein partners (2005), Proteins, 59, 592-602.
[Muraki 2008] Muraki, N.; Seo, D.; Shiba, T.; Sakurai, T.; Kurisu, G. Crystallization and preliminary X-ray studies of ferredoxin-NAD(P)+ reductase from Chlorobium tepidum (2008), Acta Crystallogr. Sect. F, 64, 186-189.
[Wang 2008] Wang, A.; Rodriguez, J.C.; Han, H.; Schoenbrunn, E.; Rivera, M. X-ray crystallographic and solution state nuclear magnetic resonance spectroscopic investigations of NADP+ binding to ferredoxin NADP reductase from Pseudomonas aeruginosa (2008), Biochemistry, 47, 8080-8093.
[Nascimento 2007] Nascimento, A.S.; Catalano-Dupuy, D.L.; Bernardes, A.; Neto, M.d.e..O.; Santos, M.A.; Ceccarelli, E.A.; Polikarpov, I. Crystal structures of Leptospira interrogans FAD-containing ferredoxin-NADP+ reductase and its complex with NADP+ (2007), BMC Struct. Biol., 7, 69.
[Grzyb 2008] Grzyb, J.; Malec, P.; Rumak, I.; Garstka, M.; Strzalka, K. Two isoforms of ferredoxin:NADP(+) oxidoreductase from wheat leaves: purification and initial biochemical characterization (2008), Photosynth. Res., 96, 99-112.
[Morsy 2008] Morsy, F.; Nakajima, M.; Yoshida, T.; Fujiwara, T.; Sakamoto, T.; Wada, K. Subcellular localization of ferredoxin-NADP+ oxidoreductase in phycobilisome retaining oxygenic photosysnthetic organisms (2008), Photosynth. Res., 95, 73-85.
[Medina 2008] Medina, M.; Abagyan, R.; Gomez-Moreno, C.; Fernandez-Recio, J. Docking analysis of transient complexes: interaction of ferredoxin-NADP+ reductase with ferredoxin and flavodoxin (2008), Proteins, 72, 848-862.
[Komori 2010a] Komori, H.; Seo, D.; Sakurai, T.; Higuchi, Y. Crystallization and preliminary X-ray studies of ferredoxin-NADP+ oxidoreductase encoded by Bacillus subtilis yumC (2010), Acta Crystallogr. Sect. F, 66, 301-303.
[Kimata-Ariga 2010] Kimata-Ariga, Y.; Sakakibara, Y.; Ikegami, T.; Hase, T. Electron transfer of site-specifically cross-linked complexes between ferredoxin and ferredoxin-NADP+ reductase (2010), Biochemistry, 49, 10013-10023.
[Peregrina 2010] Peregrina, J.R.; Sanchez-Azqueta, A.; Herguedas, B.; Martinez-Julvez, M.; Medina, M. Role of specific residues in coenzyme binding, charge-transfer complex formation, and catalysis in Anabaena ferredoxin NADP+-reductase (2010), Biochim. Biophys. Acta, 1797, 1638-1646.
[Mulo 2010] Mulo, P. Chloroplast-targeted ferredoxin-NADP+ oxidoreductase (FNR): Structure, function and location (2010), Biochim. Biophys. Acta, 1807, 927-934.
[Moolna 2010] Moolna, A.; Bowsher, C.G. The physiological importance of photosynthetic ferredoxin NADP+ oxidoreductase (FNR) isoforms in wheat (2010), J. Exp. Bot., 61, 2669-2681.
[Grzyb 2011] Grzyb, J.; Bojko, M.; Waloszek, A.; Strzalka, K. Ferredoxin:NADP+ oxidoreductase as a target of Cd2+ inhibitory action - biochemical studies (2011), Phytochemistry, 72, 14-20.
[Alte 2010] Alte, F.; Stengel, A.; Benz, J.P.; Petersen, E.; Soll, J.; Groll, M.; Boelter, B. Ferredoxin:NADPH oxidoreductase is recruited to thylakoids by binding to a polyproline type II helix in a pH-dependent manner (2010), Proc. Natl. Acad. Sci. USA, 107, 19260-19265.
[Lei 2010] Lei, C.; Rider, S.D.; Wang, C.; Zhang, H.; Tan, X.; Zhu, G. The apicomplexan Cryptosporidium parvum possesses a single mitochondrial-type ferredoxin and ferredoxin:NADP+ reductase system (2010), Protein Sci., 19, 2073-2084.
[Komori 2010b] Komori, H.; Seo, D.; Sakurai, T.; Higuchi, Y. Crystal structure analysis of Bacillus subtilis ferredoxin-NADP+ oxidoreductase and the structural basis for its substrate selectivity (2010), Protein Sci., 19, 2279-2290.
[Yan 2014] Yan, Z.; Nam, Y.W.; Fushinobu, S.; Wakagi, T. Sulfolobus tokodaii ST2133 is characterized as a thioredoxin reductase-like ferredoxin:NADP+ oxidoreductase (2014), Extremophiles, 18, 99-110.
[Musumeci 2011] Musumeci, M.A.; Botti, H.; Buschiazzo, A.; Ceccarelli, E.A. Swapping FAD binding motifs between plastidic and bacterial ferredoxin-NADP(H) reductases (2011), Biochemistry, 50, 2111-2122.
[Teimoori 2012] Teimoori, A.; Ahmadian, S.; Madadkar-Sobhani, A. Biochemical characterization of two recombinant ferredoxin reductases from Alcanivorax borkumensis SK2 (2012), Biotechnol. Appl. Biochem., 59, 457-464.
[Yeom 2012] Yeom, J.; Park, W. Biochemical characterization of ferredoxin-NADP(+) reductase interaction with flavodoxin in Pseudomonas putida (2012), BMB Rep., 45, 476-481.
[Catalano-Dupuy 2011] Catalano-Dupuy, D.L.; Musumeci, M.A.; Lopez-Rivero, A.; Ceccarelli, E.A. A highly stable plastidic-type ferredoxin-NADP(H) reductase in the pathogenic bacterium Leptospira interrogans (2011), PLoS ONE, 6, e26736.
[Tondo 2011] Tondo, M.L.; Musumeci, M.A.; Delprato, M.L.; Ceccarelli, E.A.; Orellano, E.G. Structural-functional characterization and physiological significance of ferredoxin-NADP reductase from Xanthomonas axonopodis pv. citri (2011), PLoS ONE, 6, e27124.
[Bortolotti 2009] Bortolotti, A.; Perez-Dorado, I.; Goni, G.; Medina, M.; Hermoso, J.A.; Carrillo, N.; Cortez, N. Coenzyme binding and hydride transfer in Rhodobacter capsulatus ferredoxin/flavodoxin NADP(H) oxidoreductase (2009), Biochim. Biophys. Acta, 1794, 199-210.
[Saen-Oon 2015] Saen-Oon, S.; Cabeza De Vaca, I.; Masone, D.; Medina, M.; Guallar, V. A theoretical multiscale treatment of protein-protein electron transfer: The ferredoxin/ferredoxin-NADP+ reductase and flavodoxin/ferredoxin-NADP+ reductase systems (2015), Biochim. Biophys. Acta, 1847, 1530-1538.
[Valle 2015] Valle, L.; Abatedaga, I.; Vieyra, F.E.; Bortolotti, A.; Cortez, N.; Borsarelli, C.D. Enhancement of photophysical and photosensitizing properties of flavin adenine dinucleotide by mutagenesis of the C-terminal extension of a bacterial flavodoxin reductase (2015), Chemphyschem, 16, 872-883 .
[Demmer 2015] Demmer, J.K.; Huang, H.; Wang, S.; Demmer, U.; Thauer, R.K.; Ermler, U. Insights into flavin-based electron bifurcation via the NADH-dependent reduced ferredoxin NADP oxidoreductase structure (2015), J. Biol. Chem., 290, 21985-21995 .
[Seo 2015b] Seo, D.; Naito, H.; Nishimura, E.; Sakurai, T. Replacement of Tyr50 stacked on the si-face of the isoalloxazine ring of the flavin adenine dinucleotide prosthetic group modulates Bacillus subtilis ferredoxin-NADP+ oxidoreductase activity toward NADPH (2015), Photosynth. Res., 125, 321-328 .
[Shinohara 2017] Shinohara, F.; Kurisu, G.; Hanke, G.; Bowsher, C.; Hase, T.; Kimata-Ariga, Y. Structural basis for the isotype-specific interactions of ferredoxin and ferredoxin NADP+ oxidoreductase an evolutionary switch between photosynthetic and heterotrophic assimilation (2017), Photosynth. Res., 134, 281-289 .
[Grzyb 2018] Grzyb, J.; Gieczewska, K.; Labuz, J.; Sztatelman, O. Detailed characterization of Synechocystis PCC 6803 ferredoxin NADP+ oxidoreductase interaction with model membranes (2018), Biochim. Biophys. Acta, 1860, 281-291 .
[Vorphal 2017] Vorphal, M.A.; Bruna, C.; Wandersleben, T.; Dagnino-Leone, J.; Lobos-Gonzalez, F.; Uribe, E.; Martinez-Oyanedel, J.; Bunster, M. Molecular and functional characterization of ferredoxin NADP(H) oxidoreductase from Gracilaria chilensis and its complex with ferredoxin (2017), Biol. Res., 50, 39 .
[Nguyen 2017] Nguyen, D.M.N.; Schut, G.J.; Zadvornyy, O.A.; Tokmina-Lukaszewska, M.; Poudel, S.; Lipscomb, G.L.; Adams, L.A.; Dinsmore, J.T.; Nixon, W.J.; Boyd, E.S.; Bothner, B.; Peters, J.W.; Adams, M.W.W. Two functionally distinct NADP+-dependent ferredoxin oxidoreductases maintain the primary redox balance of Pyrococcus furiosus (2017), J. Biol. Chem., 292, 14603-14616 .
[Perez-Amigot 2019] Perez-Amigot, D.; Taleb, V.; Boneta, S.; Anoz-Carbonell, E.; Sebastian, M.; Velazquez-Campoy, A.; Polo, V.; Martinez-Julvez, M.; Medina, M. Towards the competent conformation for catalysis in the ferredoxin-NADP+ reductase from the Brucella ovis pathogen (2019), Biochim. Biophys. Acta, 1860, 148058.